Candidate Homo sapiens genes, from OCR of the figure and alias matching: GRB2, BAD, FOS, CASP9, BAX

Caption: Mechanisms of FGFR dysregulation and downstream signaling pathways. (A) FGFR gene amplification promotes aberrant cell proliferation. (B) Gain-of-function mutations in FGFR facilitate immune evasion, as evidenced by disrupted interactions with CD8+ T cells via the T cell receptor (TCR). (C) Aberrant alternative splicing of FGFR drives EMT, enhancing cellular migratory capacity. (D) Oncogenic FGFR gene fusions, arising from chromosomal rearrangements, contribute to abnormal cell migration and tumor progression. (E) Dysfunction of FGFR co-receptors (α/βKlotho) results in decreased expression and is implicated in the development of drug resistance. The schematic pathway at the bottom illustrates key downstream signaling cascades activated by FGFR, including PLCγ, PI3K, MAPK. These pathways converge on molecular effectors such as BAD, BAX, and CASPASE-9, involving in cancer initiation, progression, and the development of drug resistance. Figure created with BioRender
Paper: Unraveling the FGFR–RNA splicing axis: Mechanisms, oncogenic crosstalks and innovations for therapeutic purpose. Xuquan Xian, et al. Acta Pharm Sin B. 2026 Jan;16(1). PMC12828087, F1
Pathway figure: FGFR dysregulation and downstream signaling pathways
